MNXR192078: phospholipase A2

Reaction: 1-Acyl-sn-glycero-3-phosphocholine + Fatty acid = phosphatidylcholine(1+) + H2O
Not balanced or not checked.
EC numbers: 3.1.1.4 (phospholipase A2)

The same reaction in each source database:
- SABIO-RK 1527: H2O + Phosphatidylcholine = Carboxylate + 1-Acyl-sn-glycero-3-phosphocholine
